Diagram illustrating the underlying molecular mechanism identified in the present study
N6-methyladenosine modification of LATS2 promotes hepatoblastoma progression by inhibiting ferroptosis through the YAP1/ATF4/PSAT1 axis. Guoqing Zhu, et al. Int J Biol Sci. 2024;20(11). PMC11379071, F8

A diagram illustrating the underlying molecular mechanism identified in the present study. Mechanistically, increased m6A modification of the LATS2 mRNA, which is recognized by YTHDF2, facilitates its degradation through the CCR4-NOT complex. Reduced LATS2 expression activates YAP1, promoting GSH synthesis via the ATF4/PSAT1 pathway, ultimately enhancing ferroptosis resistance

Possible Homo sapiens genes, matched automatically to the figure's text: METTL3, LATS2, YTHDF2, CNOT1, PSAT1, YAP1, ATF4
